One lipid class (a kind of Isogloboside i-Forssman), from SwissLipids.
SMILES: O([C@@H]1[C@H](O[C@@H](OC[C@@H]([C@@H](CCCCCCCCCCCCCCC)O)NC(=O)*)[C@@H]([C@H]1O)O)CO)[C@@H]2O[C@@H]([C@@H]([C@@H]([C@H]2O)O[C@H]3O[C@@H]([C@@H]([C@@H]([C@H]3O)O[C@H]4[C@@H]([C@H]([C@H]([C@@H](CO)O4)O)O[C@@H]5[C@@H]([C@H]([C@H]([C@@H](CO)O5)O)O)NC(C)=O)NC(C)=O)O)CO)O)CO

Together, these records describe Isogloboside i-Forssman (d18:0).